ycbL to ycbO operon
Bacillus subtilis 168, SubtiWiki

Genes in order:
1. ycbL (BSU_02550): two-component response regulator (OmpR family)
2. ycbM (BSU_02560): two-component sensor kinase
3. ycbN (BSU_02570): ABC transporter (ATP-binding protein)
4. ycbO (BSU_02580): unknown
